CYBA: innate immunity interactions
Curated in InnateDB. Organism: Homo sapiens.

CYBA interacts with CARD9 (physical association). anti bait coimmunoprecipitation, monocyte, peripheral blood, PMID 22423967
CYBA interacts with KIAA0226 (physical association). pull down, epithelial cell, embryonic kidney cell line, PMID 22423966
CYBA interacts with Nox1 (physical association). fluorescent resonance energy transfer, epithelial cell, embryonic kidney cell line, PMID 15322091; coimmunoprecipitation, epithelial cell, embryonic kidney cell line, PMID 15322091
CYBA interacts with Nox4 (physical association). fluorescent resonance energy transfer, epithelial cell, embryonic kidney cell line, PMID 15322091; coimmunoprecipitation, epithelial cell, embryonic kidney cell line, PMID 15322091
CYBA physically interacts with KIAA0226 (physical interaction). pull down, PMID 22423966
Complex of 3 interactors (physical association). anti bait coimmunoprecipitation, monocyte, peripheral blood, PMID 22423966
Complex of 3 interactors (physical association). anti bait coimmunoprecipitation, monocyte, peripheral blood, PMID 22423967
Complex of 3 interactors (physical association). pull down, PMID 16099876
Complex of 9 interactors (physical association). anti tag coimmunoprecipitation, monocyte, peripheral blood, PMID 22423967